Equation: hydrogen sulfide + 6 oxidized [2Fe-2S]-[ferredoxin] + 3 H2O = sulfite + 6 reduced [2Fe-2S]-[ferredoxin] + 7 H(+)
Left side:
- hydrogen sulfide [hydrosulfide]: CHEBI:29919; formula HS, charge -1; SMILES [SH-]
- 6 x oxidized [2Fe-2S]-[ferredoxin]: GENERIC:10000; reactive part [2Fe-2S](2+) (CHEBI:33737)
- 3 x H2O [water]: CHEBI:15377; formula H2O, charge 0; SMILES O
Right side:
- sulfite: CHEBI:17359; formula O3S, charge -2; SMILES O=S([O-])[O-]
- 6 x reduced [2Fe-2S]-[ferredoxin]: GENERIC:10001; reactive part [2Fe-2S](1+) (CHEBI:33738)
- 7 x H(+) [hydron]: CHEBI:15378; formula H, charge 1; SMILES [H+]
Reaction SMILES (left to right): [H][S-].S1[Fe+]S[Fe+]1.S1[Fe+]S[Fe+]1.S1[Fe+]S[Fe+]1.S1[Fe+]S[Fe+]1.S1[Fe+]S[Fe+]1.S1[Fe+]S[Fe+]1.[H]O[H].[H]O[H].[H]O[H]>>O=S([O-])[O-].S1[Fe]S[Fe+]1.S1[Fe]S[Fe+]1.S1[Fe]S[Fe+]1.S1[Fe]S[Fe+]1.S1[Fe]S[Fe+]1.S1[Fe]S[Fe+]1.[H+].[H+].[H+].[H+].[H+].[H+].[H+]
Status: approved, chemically balanced.

Enzymes curated in Swiss-Prot (12 proteins, 11 organisms):
- Arabidopsis thaliana (Mouse-ear cress): SIR (Q9LZ66; experimental; PMID:9661674)
- Mycobacterium tuberculosis (strain ATCC 25618 / H37Rv): sir (P9WJ03; experimental; PMID:15917234)
- Pisum sativum (Garden pea) (Lathyrus oleraceus): SIR (Q75NZ0; experimental; PMID:11163356)
- Zea mays (Maize): SIR (O23813; experimental; PMID:10506201, PMID:10712553)
- Glycine max (Soybean) (Glycine hispida): SIR (Q9AWB2; by similarity)
- Mycobacterium bovis (strain ATCC BAA-935 / AF2122/97): sir (Q7TYP6; by similarity)
- Mycobacterium tuberculosis (strain CDC 1551 / Oshkosh): sir (P9WJ02; by similarity)
- Mycolicibacterium paratuberculosis (strain ATCC BAA-968 / K-10) (Mycobacterium paratuberculosis): sir2 (Q73XV0; by similarity); sir1 (Q73YC1; by similarity)
- Nicotiana tabacum (Common tobacco): SIR1 (O82802; by similarity)
- Synechococcus elongatus (strain ATCC 33912 / PCC 7942 / FACHB-805) (Anacystis nidulans R2): sir (P30008; by similarity)
- Synechocystis sp. (strain ATCC 27184 / PCC 6803 / Kazusa): sir (P72854; by similarity)

Literature: PMID:8347657, PMID:12081370, PMID:10712553, PMID:9661674, PMID:10506201, PMID:10939523, PMID:4390248, PMID:15917234, PMID:11163356

Enzyme classification: EC 1.8.7.1, assimilatory sulfite reductase (ferredoxin)
Gene Ontology function: GO:0050311 sulfite reductase (ferredoxin) activity
Cross-references: MetaCyc SULFITE-REDUCTASE-FERREDOXIN-RXN; KEGG R00859
Rhea entry RHEA:23132.
